MetaCyc pathway: astaxanthin biosynthesis (bacteria, fungi, algae)

19 reactions in ModelSEED biochemistry, ordered through shared intermediates.

1. rxn07389 | beta-carotene,NADH:oxygen 3-oxidoreductase | beta-Carotene => beta-Cryptoxanthin | EC 1.14.13.-, 1.14.13.129
2. rxn07390 | beta-cryptoxanthin,NADH:oxygen 3'-oxidoreductase | beta-Cryptoxanthin => Zeaxanthin | EC 1.14.13.-, 1.14.13.129
3. rxn24673 | RXN-8189.c | O2 + Zeaxanthin + Donor-H2 <=> H2O + 2 H+ + Adonixanthin + Acceptor | EC 1.14.99.-
4. rxn24674 | RXN-8190.c | O2 + Adonixanthin + Donor-H2 <=> H2O + 2 H+ + Acceptor + 3,3'-dihydroxy-4,4'-diketo-beta,beta-carotene | EC 1.14.99.-
5. rxn24669 | AdKeto1 | O2 + beta-Carotene + Donor-H2 <=> H2O + 2 H+ + Echinenone + Acceptor | EC 1.14.99.-
6. rxn24670 | RXN-8185.c | O2 + Echinenone + Donor-H2 <=> H2O + 2 H+ + Canthaxanthin + Acceptor | EC 1.14.99.-
7. rxn24671 | RXN-8186.c | O2 + Canthaxanthin + Donor-H2 <=> H2O + Adonirubin + Acceptor | EC 1.14.99.-
8. rxn24672 | RXN-8187.c | O2 + Adonirubin + Donor-H2 <=> H2O + Acceptor + 3,3'-dihydroxy-4,4'-diketo-beta,beta-carotene | EC 1.14.99.-
9. rxn41219 | CrtZ | O2 + 2 H+ + beta-Carotene + 2 Reduced-ferredoxins <=> H2O + beta-Cryptoxanthin + 2 Oxidized-ferredoxins
10. rxn48405 | CrtZ | O2 + 2 H+ + beta-Cryptoxanthin + 2 Reduced-ferredoxins <=> H2O + Zeaxanthin + 2 Oxidized-ferredoxins
11. rxn44884 | unnamed reaction | 2 O2 + Zeaxanthin + 2 Donor-H2 <=> 3 H2O + Adonixanthin + 2 Acceptor
12. rxn40714 | unnamed reaction | 2 O2 + Adonixanthin + 2 Donor-H2 <=> 3 H2O + 2 Acceptor + 3,3'-dihydroxy-4,4'-diketo-beta,beta-carotene | EC 1.14.99.64
13. rxn42234 | AdKeto1 | 2 O2 + beta-Carotene + 2 Donor-H2 <=> 3 H2O + Echinenone + 2 Acceptor | EC 1.14.99.63
14. rxn24697 | RXN-8214.c | O2 + Echinenone + Donor-H2 <=> H2O + Acceptor + 3-hydroxy-4-keto-beta,beta-carotene | EC 1.14.15.24, 1.14.99.-
15. rxn24698 | RXN-8215.c | O2 + 3-hydroxy-4-keto-beta,beta-carotene + Donor-H2 <=> H2O + 2 H+ + Adonirubin + Acceptor | EC 1.14.99.-
16. rxn47698 | unnamed reaction | O2 + 2 H+ + Adonirubin + 2 Reduced-ferredoxins <=> H2O + 3,3'-dihydroxy-4,4'-diketo-beta,beta-carotene + 2 Oxidized-ferredoxins
17. rxn44881 | unnamed reaction | 2 O2 + 3-hydroxy-4-keto-beta,beta-carotene + 2 Donor-H2 <=> 3 H2O + Adonirubin + 2 Acceptor
18. rxn45258 | unnamed reaction | 2 O2 + Echinenone + 2 Donor-H2 <=> 3 H2O + Canthaxanthin + 2 Acceptor
19. rxn47510 | unnamed reaction | O2 + 2 H+ + Canthaxanthin + 2 Reduced-ferredoxins <=> H2O + Adonirubin + 2 Oxidized-ferredoxins

Classes: C40 Carotenoid Biosynthesis; Tetraterpenoid Biosynthesis; Carotenoid Biosynthesis; Terpenoid Biosynthesis; Secondary Metabolite Biosynthesis

Contains: zeaxanthin biosynthesis